EC 4.2.3.46, alpha-farnesene synthase (SABIO-RK enzyme)
Other names: (2E,6E)-farnesyl-diphosphate lyase [(3E,6E)-alpha-farnesene-forming]; (E,E)-alpha-farnesene synthase; AFS1; MdAFS1
Class: Lyases > Carbon-oxygen lyases > Acting on phosphates

Reactions measured:
- trans,trans-Farnesyl diphosphate <-> Diphosphate + Farnesene